Transcription factor: PBX1 (PBX homeobox 1)
Species: Homo sapiens
Database: TRRUST v2
Content: regulatory links found by sentence-based text mining and checked by hand

Activated targets (4):
- PF4 (platelet factor 4): PMID 12609849
- VCP (valosin containing protein): PMID 17200190
- HOXB1 (homeobox B1): PMID 17131398
- NANOG (Nanog homeobox): PMID 19522013

Targets, direction not stated (1):
- SOX3 (SRY-box transcription factor 3): PMID 19799567
